Enzyme: Prkg1
Species: Mus musculus
Database: iPTMnet
Note: the organism is that of the substrates

Substrates (phosphorylation sites) (1):
- Srf (serum response factor): T155 (SIGNOR); PMID 12809504
